Degradation of CRY and PER proteins

Organism: Homo sapiens
Source: Reactome R-HSA-9932298

In order to initiate a new round of transcription activated by BMAL1:CLOCK in the morning, Cryptochrome proteins (CRY1, CRY2) and Period proteins (PER1, PER2, PER3), the repressors of BMAL:CLOCK, are ubiquitinylated by SCF E3 ligase complexes and then proteolyzed by the 26S proteasome during the night. The BTRC,FBXW11:CUL1:SKP1:RBX1 E3 ligase complex ubiquitinylates phosphorylated PER1, PER2, and likely PER3 in the cytosol (Shirogane et al. 2005, inferred from mouse homologs in Reischl et al. 2007, Ohsaki et al. 2008), the FBXL3:CUL1:SKP1:RBX1 E3 ligase complex ubiquitinylates CRY1 and CRY2 in the nucleoplasm (inferred from mouse homologs in Busino et al. 2007, Hirano et al. 2013, Yoo et al. 2013), and the FBXL21:CUL1:SKP1:RBX1 E3 ligase complex ubiquitinylates CRY1 and CRY2 in the cytosol (inferred from mouse homologs in Hirano et al. 2013, Yoo et al. 2013). FBLX21 represses ubiquitinylation by FBXL3 in the nucleus by an uncharacterized mechanism (inferred from mouse homologs in Hirano et al. 2013, Yoo et al. 2013)
References, PMID: 23452855, 18782782, 17463251, 15917222, 23452856

Part of: Circadian clock

Steps, following the curated links (steps without a link are placed after those that make their inputs):

(1) FBXL21:CUL1:SKP1:RBX1 binds phosphorylated CRY1,2
Inputs: p-CRY1,p-CRY2 + FBXL21:CUL1:SKP1:RBX1
Outputs: FBXL21:CUL1:SKP1:RBX1:p-S-CRY1,2
Compartment: cytosol
FBXL21, the substrate recognition component of the FBXL21:CUL1:SKP1:RBX1 SCF E3 ligase complex, binds phosphorylated CRY1 and CRY2 (inferred from mouse homologs). FBXL21, like FBXL3, binds the photolyase homology in the N-terminal region of CRY1 (inferred from mouse homologs). The interaction between FBXL21 and CRY1 is also observed in sheep (Dardente et al. 2008).
Where:
  p-CRY1,p-CRY2 = any of p-CRY1 {O-phospho-L-serine}, p-CRY2 {O-phospho-L-serine}
  FBXL21:CUL1:SKP1:RBX1 = complex of RBX1, FBXL21 (FBXL21P), Skp1, Cul1
  FBXL21:CUL1:SKP1:RBX1:p-S-CRY1,2 = complex of p-CRY1,p-CRY2, FBXL21:CUL1:SKP1:RBX1
References, PMID: 18953409
Follows, from another pathway: CSNK1E,CSNK1D phosphorylate CRY and PER proteins (in Phosphorylation and nuclear translocation of the CRY:PER:kinase complex)
Followed by: step 2

(2) FBXL21:CUL1:SKP1:RBX1 ubiquitinylates phosphorylated CRY1,2
Inputs: FBXL21:CUL1:SKP1:RBX1:p-S-CRY1,2 + 3 Ub:UBE2D1
Outputs: 3 UBE2D1 + K48polyUb-K107,p-S-CRY1;K48polyUb-K126,p-S-CRY2 + FBXL21:CUL1:SKP1:RBX1
Compartment: cytosol
The SCF ubiquitin E3 ligase complex FBXL21:CUL1:SKP1:RBX1 polyubiquitinylates CRY1 on lysine-107 and, by inference, CRY2 on lysine-126 (inferred from mouse homologs). The E2 complexes Ub:UBE2D1, Ub:UBE2D3 but not Ub:UBE2N can serve as donors of ubiquitin in vitro (inferred from mouse homologs). In the cytosol, FBXL21 promotes degradation of CRY proteins, therefore the linkage between ubiquitin subunits may occur at lysine-48 (K48) of ubiquitin in the cytosol (inferred from the mouse homolog). In the nucleus, FBXL21 inhibits FBXL3-dependent degradation of CRY proteins through an uncharacterized mechanism that may involve a non-K48 linkage between ubiquitin subunits (inferred from mouse homologs).
Where:
  Ub:UBE2D1 = complex of Ub-C85-UBE2D1, ubiquitin
  Ub-C85-UBE2D1: with S-(glycyl)-L-cysteine (Cys-Gly) at 85
  ubiquitin = any of RPS27A(1-76), UBA52(1-76), UBB(1-76), UBB(77-152), UBB(153-228), UBC(1-76), UBC(77-152), UBC(153-228), UBC(229-304), UBC(305-380), UBC(381-456), UBC(457-532), UBC(533-608), UBC(609-684)
  K48polyUb-K107,p-S-CRY1;K48polyUb-K126,p-S-CRY2 = any of p-CRY1 {O-phospho-L-serine, ubiquitinylated lysine at 107}, p-CRY2 {O-phospho-L-serine, ubiquitinylated lysine at 126}
Followed by: step 3

(3) Proteolysis of K48polyUb-K107,p-S-CRY1,K48polyUb-K126,p-S-CRY2
Inputs: K48polyUb-K107,p-S-CRY1;K48polyUb-K126,p-S-CRY2
Outputs: 3 ubiquitin
Compartment: cytosol
Catalyst: 26S proteasome, endopeptidase activity
The proteasome degrades K48-polyubiquitinylated CRY1 and CRY2 in the cytosol (inferred from mouse homologs). An SCF E3 ligase complex containing FBXL21 causes slow degradation of CRY proteins in the cytosol, but inhibits FBXL3-dependent degradation of CRY proteins in the nucleus (Hirano et al. 2013, and inferred from mouse homologs).
Where:
  26S proteasome = complex of 20S CP, 19S regulatory particle
  20S CP = complex of 2 20S CP inner ring, 2 20S CP outer ring
  20S CP inner ring = complex of PSMB3, PSMB7, PSMB5, PSMB6, PSMB4, PSMB2, PSMB1
  20S CP outer ring = complex of PSMA6, PSMA3, PSMA7, PSMA1, PSMA5, PSMA2, PSMA4
  19S regulatory particle = complex of 19S RP lid, 19S RP base
  19S RP lid = complex of PSMD8, LP2
  LP2 = complex of 19S RP Lid Module 1, 19S RP LP3
  19S RP Lid Module 1 = complex of PSMD11, RPN8:RPN5:RPN9:RPN11
  RPN8:RPN5:RPN9:RPN11 = complex of PSMD14, PSMD7, PSMD12, PSMD13
  19S RP LP3 = complex of PSMD6, PSMD3, SEM1
  19S RP base = complex of ADRM1, PSMD1, RPT5:RPT4, PSMC2:PSMC1:PSMD2, RPT3:RPT6
  RPT5:RPT4 = complex of PSMC6, PSMC3
  PSMC2:PSMC1:PSMD2 = complex of RPT1:RPT2, PSMD2
  RPT1:RPT2 = complex of PSMC1, PSMC2
  RPT3:RPT6 = complex of PSMC5, PSMC4

(4) BTRC:CUL1:SKP1:RBX1 binds phosphorylated PER protein
Inputs: SCF beta-TrCP complex + p-S-PER1,2,3
Outputs: BTRC,FBXW11:CUL1:RBX1:SKP1:p-S-PER1,2,3
Compartment: cytosol
Either the F-box homology protein BTRC (beta-TrCP) or FBXW11 (beta-TrCP2), which are substrate recognition components in the SCF E3 ligase complex BTRC:CUL1:SKP1:RBX1, binds phosphorylated PER1 (Shirogane et al. 2005), PER2 (inferred from mouse homologs in Eide et al 2005, Reischl et al. 2007, Ohsaki et al. 2008), and by inference PER3. Phosphorylation of PER1 by CSNK1E recruits BTRC (Shirogane et al. 2005, and inferred from mouse homologs in Eide et al. 2005).
Where:
  SCF beta-TrCP complex = complex of RBX1, beta-TrCP, Skp1, Cul1
  beta-TrCP = any of BTRC, FBXW11
  p-S-PER1,2,3 = any of p-7S-PER2, p-PER1, p-S-PER3
  p-7S-PER2: with O-phospho-L-serine at 396, O-phospho-L-serine at 479, O-phospho-L-serine at 662, O-phospho-L-serine at 665, O-phospho-L-serine at 668, O-phospho-L-serine at 671, O-phospho-L-serine at 674
  p-PER1: with O-phospho-L-serine
  p-S-PER3: with O-phospho-L-serine
  BTRC,FBXW11:CUL1:RBX1:SKP1:p-S-PER1,2,3 = complex of SCF beta-TrCP complex, p-S-PER1,2,3
References, PMID: 18782782, 15917222, 15767683, 17876059
Follows, from another pathway: CSNK1E,CSNK1D phosphorylate CRY and PER proteins (in Phosphorylation and nuclear translocation of the CRY:PER:kinase complex)
Followed by: step 5

(5) BTRC:CUL1:SKP1:RBX1 (SCF-beta-TrCP1) ubiquitinylates phosphorylated PER1,2,3
Inputs: BTRC,FBXW11:CUL1:RBX1:SKP1:p-S-PER1,2,3 + 3 ubiquitin
Outputs: K48polyUb-K,p-S-PER1,2,3 + SCF beta-TrCP complex
Compartment: cytosol
Catalyst: BTRC,FBXW11:CUL1:RBX1:SKP1:p-S-PER1,2,3, ubiquitin protein ligase activity (active unit: SCF beta-TrCP complex) (EC 2.3.2.-)
The SCF ubiquitin E3 ligase complex BTRC,FBXW11:CUL1:SKP1:RBX1, which contains either BTRC (beta-TrCP) or FBXW11 (beta-TrCP2), binds phosphorylated PER1 (Shirogane et al. 2005) and PER2 (inferred from mouse homologs in Eide et al. 2005, Reischl et al. 2007, Ohsaki et al. 2008) and catalyzes the polymerization of ubiquitin from ubiquitin:E2 complexes onto an unidentified lysine residue of PER1 (Shirogane et al. 2005) and PER2 (inferred from BTRC-dependent decay of PER2 in mouse cells in Eide et al. 2005, Reischl et al. 2007, Ohsaki et al. 2008). Based on the observed decay of PER proteins, the ubiquitin polymers contain K48 linkages between the ubiquitin subunits and target the ubiquitinylated PER1 and PER2 for proteolysis by the 26S proteasome.
Where:
  K48polyUb-K,p-S-PER1,2,3 = any of ub-p-PER2, ub-p-PER1, K48polyUb-K,p-S-PER3
  ub-p-PER2: with ubiquitinylated lysine, O-phospho-L-serine at 396, O-phospho-L-serine at 662, O-phospho-L-serine at 665, O-phospho-L-serine at 668, O-phospho-L-serine at 671, O-phospho-L-serine at 674, O-phospho-L-serine at 479
  ub-p-PER1: with O-phospho-L-serine, ubiquitinylated lysine
  K48polyUb-K,p-S-PER3: with O-phospho-L-serine, ubiquitinylated lysine
References, PMID: 18782782, 15917222, 15767683, 17876059
Followed by: step 6

(6) Proteolysis of K48polyUb-K,p-S-PER1,2,3
Inputs: K48polyUb-K,p-S-PER1,2,3
Outputs: 3 ubiquitin
Compartment: cytosol
Catalyst: 26S proteasome, endopeptidase activity
The proteasome degrades K48-polyubiquitinylated, phosphorylated PER1 and, by inference, K48-polyubiquitinylated PER2 and PER3 (Shirogane et al. 2005). Ubiquitinylation and degradation of PER1 is dependent on its phosphorylation by CSNK1E (Shirogane et al. 2005), and, by inference, CSNK1D.
References, PMID: 15917222

(7) FBXL3:CUL1:SKP1:RBX1 ubiquitinylates phosphorylated CRY1,2
Inputs: 3 Ub:UBE2D1 + FBXL3:CUL1:SKP1:RBX1:p-S-CRY1,2
Outputs: 3 UBE2D1 + K48polyUb-K,p-S-CRY1,2 + FBXL3:CUL1:SKP1:RBX1
Compartment: nucleoplasm
Catalyst: FBXL3:CUL1:SKP1:RBX1:p-S-CRY1,2, ubiquitin protein ligase activity (active unit: FBXL3:CUL1:SKP1:RBX1) (EC 2.3.2.-)
The FBXL3:CUL1:SKP1:RBX1 SCF E3 ligase complex polyubiqutinylates unknown lysine residues in CRY1 and CRY2 (inferred from mouse homologs). Multiple lysines on CRY1 appear to be capable of being ubiquitinylated (inferred from mouse homologs). The linkage between ubiquitin residues in the polyubiquitin chains occurs at lysine-48 (K48) of the ubiquitin (Hirano et al. 2013).
Where:
  FBXL3:CUL1:SKP1:RBX1:p-S-CRY1,2 = complex of p-CRY1,p-CRY2, FBXL3:CUL1:SKP1:RBX1
  FBXL3:CUL1:SKP1:RBX1 = complex of CUL1, Skp1, FBXL3, RBX1
  K48polyUb-K,p-S-CRY1,2 = any of ub-p-CRY1, ub-p-CRY2
  ub-p-CRY1: with O-phospho-L-serine, ubiquitinylated lysine
  ub-p-CRY2: with O-phospho-L-serine, ubiquitinylated lysine
References, PMID: 23452856
Follows, from another pathway: p-S-CRY:p-S-PER:CSNK1D,E complex translocates from the cytosol to the nucleus (in Phosphorylation and nuclear translocation of the CRY:PER:kinase complex); p-S-CRY:p-S-PER:CSNK1D,E:p-S90,Ac-538-BMAL1:p-4S,2T-CLOCK dissociates from target gene (in The CRY:PER:kinase complex represses transactivation by the BMAL:CLOCK (ARNTL:CLOCK) complex)
Followed by: step 8

(8) Proteolysis of K48polyUb,p-S-CRY1,2
Inputs: K48polyUb-K,p-S-CRY1,2
Outputs: 3 Ubiquitin
Compartment: nucleoplasm
Catalyst: 26S proteasome, endopeptidase activity
The proteasome degrades K48-polyubiquitinylated CRY1 and CRY2 after an SCF E3 ligase complex containing FBXL3 has ubiquitinylated CRY1 and CRY2 (Hirano et al. 2013, and inferred from mouse homologs).
Where:
  Ubiquitin = any of RPS27A(1-76), UBA52(1-76), UBB(1-76), UBB(77-152), UBB(153-228), UBC(1-76), UBC(77-152), UBC(153-228), UBC(229-304), UBC(305-380), UBC(381-456), UBC(457-532), UBC(533-608), UBC(609-684)
References, PMID: 23452856

(9) FBXL3:CUL1:SKP1:RBX1 binds phosphorylated CRY1,2
Inputs: p-CRY1,p-CRY2 + FBXL3:CUL1:SKP1:RBX1
Outputs: FBXL3:CUL1:SKP1:RBX1:p-S-CRY1,2
Compartment: nucleoplasm
FBXL3, the substrate-binding subunit of the FBXL3:CUL1:SKP1:RBX1 SCF E3 ligase complex, binds phosphorylated CRY1 and CRY2 in the nucleoplasm (inferred from mouse homologs). The interaction between FBXL3 and CRY1 is also observed in sheep (Dardente et al. 2008). The C-terminal region of FBXL3 interacts with the FAD-binding pocket of CRY2 (inferred from mouse homologs). Experiments in vivo indicate that binding of FBXL3 to CRY1 enhances the formation of the FBXL3:CUL1:SKP1:RBX1 SCF E3 ligase complex, however the complex forms efficiently in vitro without CRY1 (inferred from mouse homologs). The FBXL3 SCF E3 ligase complex then conjugates ubiquitin onto unidentified lysine residues of CRY1 and CRY2. Phosphorylation of CRY1 on lysine-71 by AMPK causes increased interaction of FBXL3 with CRY1 and increased degradation of CRY1 (inferred from mouse homologs). The F-box protein FBXL21 inhibits FBXL3-dependent degradation of CRY proteins in the nucleoplasm by an uncharacterized mechanism (inferred from mouse homologs).
References, PMID: 18953409
Follows, from another pathway: p-S-CRY:p-S-PER:CSNK1D,E complex translocates from the cytosol to the nucleus (in Phosphorylation and nuclear translocation of the CRY:PER:kinase complex)

Members (49): ADRM1, BTRC, CRY1, CRY2, CUL1, FBXL21P, FBXL3, FBXW11, PER1, PER2, PER3, PSMA1, PSMA2, PSMA3, PSMA4, PSMA5, PSMA6, PSMA7, PSMB1, PSMB2, PSMB3, PSMB4, PSMB5, PSMB6, PSMB7, PSMC1, PSMC2, PSMC3, PSMC4, PSMC5, PSMC6, PSMD1, PSMD11, PSMD12, PSMD13, PSMD14, PSMD2, PSMD3, PSMD6, PSMD7, PSMD8, RBX1, RPS27A, SEM1, SKP1, UBA52, UBB, UBC, UBE2D1